Curated chemical-gene interactions, Comparative Toxicogenomics Database
Organism: Mus musculus

Interactions in context:
- the compound binds to and results in increased activity of NR1I2 protein (PMID 33049310)
- the compound binds to and results in increased activity of PPARG protein (PMID 33049310)

Compound: 3-iodo-2-propynylbutylcarbamate (MeSH C106572)
